Swainston2016 - Reconstruction of human metabolic network (Recon 2.2) (BioModels MODEL1603150001): Dietary fiber binding
Organism: Homo sapiens
12 reactions.

1. binding of betaglucans with glycocholate in the intestinal lumen, reducing serum cholsterol levels. (BGLUGCHe)
   glycocholate + beta-glucans → beta glucan-glycocholate complex  (extracellular space)
   Evidence: PMID 18302966, 17251929
   Note: oxidized beta glucan forms binds the bile acids more effectively. beta glucan binds bile acids and leads to enhanced excretion, there by the 7-alpha hydroxylase pathway is activated laeding to increased cholesterol catabolism for synthesis of more bile acids (regulates cholesterol metabolism). however the decreased serum cholesterol levels are brought about by many other cumulative effects (water unstirred action of dieatary fibres, glycemic role etc) (PMID: 18302966, Gunness P, Gidley MJ. (2010). Food & Function 1: 149-55).

2. binding of betaglucans with taurocholate in the intestinal lumen, reducing serum cholsterol levels. (BGLUTCHLe)
   taurocholate + beta-glucans → beta glucan-taurocholic acid complex  (extracellular space)
   Evidence: PMID 18302966, 17251929
   Note: oxidized beta glucan forms binds the bile acids more effectively. beta glucan binds bile acids and leads to enhanced excretion, there by the 7-alpha hydroxylase pathway is activated laeding to increased cholesterol catabolism for synthesis of more bile acids (regulates cholesterol metabolism). however the decreased serum cholesterol levels are brought about by many other cumulative effects (water unstirred action of dieatary fibres, glycemic role etc) (PMID: 18302966, Gunness P, Gidley MJ. (2010). Food & Function 1: 149-55).

3. binding of betaglucans with taurodeoxycholate in the intestinal lumen, reducing serum cholsterol levels. (BGLUTDECHOe)
   beta-glucans + taurodeoxycholate → beta glucan-taurodeoxycholic acid complex  (extracellular space)
   Evidence: PMID 18302966, 17251929
   Note: oxidized beta glucan forms binds the bile acids more effectively. beta glucan binds bile acids and leads to enhanced excretion, there by the 7-alpha hydroxylase pathway is activated laeding to increased cholesterol catabolism for synthesis of more bile acids (regulates cholesterol metabolism). however the decreased serum cholesterol levels are brought about by many other cumulative effects (water unstirred action of dieatary fibres, glycemic role etc) (PMID: 18302966, Gunness P, Gidley MJ. (2010). Food & Function 1: 149-55).

4. binding of guar gums with deoxyxholic acid in the intestinal lumen, reducing serum cholsterol levels. (GUMDCHAe)
   gums + deoxycholate → guar gum-deoxyxholic acid complex  (extracellular space)
   Evidence: PMID 18302966, 21611850, 7825524
   Note: guar gum binds bile acids and leads to enhanced excretion, there by the 7-alpha hydroxylase pathway is activated laeding to increased cholesterol catabolism for synthesis of more bile acids (regulates cholesterol metabolism). however the decreased serum cholesterol levels are brought about by many other cumulative effects (water unstirred action of dieatary fibres, glycemic role etc) (PMID: 18302966, Gunness P, Gidley MJ. (2010). Food & Function 1: 149-55).

5. Binding of guar gums with glycocholate in the intestinal lumen, reducing serum cholsterol levels. (GUMGCHLe)
   glycocholate + gums → guar gum-glycocholate complex  (extracellular space)
   Evidence: PMID 18302966, 21611850, 7825524
   Note: guar gum binds bile acids and leads to enhanced excretion, there by the 7-alpha hydroxylase pathway is activated laeding to increased cholesterol catabolism for synthesis of more bile acids (regulates cholesterol metabolism). however the decreased serum cholesterol levels are brought about by many other cumulative effects (water unstirred action of dieatary fibres, glycemic role etc) (PMID: 18302966, Gunness P, Gidley MJ. (2010). Food & Function 1: 149-55).

6. Binding of guar gums with taurocholate in the intestinal lumen, reducing serum cholsterol levels. (GUMTCHOLe)
   taurocholate + gums → guar gum-taurocholic acid complex  (extracellular space)
   Evidence: PMID 18302966, 21611850, 7825524
   Note: guar gum binds bile acids and leads to enhanced excretion, there by the 7-alpha hydroxylase pathway is activated laeding to increased cholesterol catabolism for synthesis of more bile acids (regulates cholesterol metabolism). however the decreased serum cholesterol levels are brought about by many other cumulative effects (water unstirred action of dieatary fibres, glycemic role etc) (PMID: 18302966, Gunness P, Gidley MJ. (2010). Food & Function 1: 149-55).

7. binding of pectins with deoxycholic acid in the intestinal lumen, reducing serum cholsterol levels. (PECDCHe)
   H+ + deoxycholate + pectins → pectin-deoxycholic acid complex  (extracellular space)
   Evidence: PMID 18302966, 12537466, 16925468, 9808647
   Note: pectin binds bile acids and leads to enhanced excretion, there by the 7-alpha hydroxylase pathway is activated laeding to increased cholesterol catabolism for synthesis of more bile acids (regulates cholesterol metabolism). however the decreased serum cholesterol levels are brought about by many other cumulative effects (water unstirred action of dieatary fibres, glycemic role etc) (PMID: 18302966, Gunness P, Gidley MJ. (2010). Food & Function 1: 149-55). pectin also binds more effeciently cholic acid. one proton added to reactants for elemental balancing.

8. binding of pectins with glycocholate in the intestinal lumen, reducing serum cholsterol levels. (PECGCHLe)
   H+ + glycocholate + pectins → pectin-glycocholate complex  (extracellular space)
   Evidence: PMID 18302966, 12537466, 16925468, 9808647
   Note: pectin binds bile acids and leads to enhanced excretion, there by the 7-alpha hydroxylase pathway is activated laeding to increased cholesterol catabolism for synthesis of more bile acids (regulates cholesterol metabolism). however the decreased serum cholesterol levels are brought about by many other cumulative effects (water unstirred action of dieatary fibres, glycemic role etc) (PMID: 18302966, Gunness P, Gidley MJ. (2010). Food & Function 1: 149-55). pectin also binds more effeciently cholic acid. one proton added to reactants for elemental balancing.

9. Binding of pectins with taurocholate in the intestinal lumen, reducing serum cholsterol levels. (PECTCHLe)
   H+ + taurocholate + pectins → pectin-taurocholic acid complex  (extracellular space)
   Evidence: PMID 18302966, 12537466, 16925468, 9808647
   Note: pectin binds bile acids and leads to enhanced excretion, there by the 7-alpha hydroxylase pathway is activated laeding to increased cholesterol catabolism for synthesis of more bile acids (regulates cholesterol metabolism). however the decreased serum cholesterol levels are brought about by many other cumulative effects (water unstirred action of dieatary fibres, glycemic role etc) (PMID: 18302966, Gunness P, Gidley MJ. (2010). Food & Function 1: 149-55). pectin also binds more effeciently cholic acid. one proton added to reactants for elemental balancing.

10. binding of psyllium with glycocholate in the intestinal lumen, reducing serum cholsterol levels. (PSYGCHe)
   glycocholate + psyllium → psillium-glycocholic acid complex  (extracellular space)
   Evidence: PMID 18302966
   Note: psyllium consists of two parts- arabinoxylan, which is a hemi-cellulose and beta-sitosterol. Psyllium binds bile acids and leads to enhanced excretion, there by the 7-alpha hydroxylase pathway is activated laeding to increased cholesterol catabolism for synthesis of more bile acids (regulates cholesterol metabolism). however the decreased serum cholesterol levels are brought about by many other cumulative effects (water unstirred action of dieatary fibres, glycemic role etc) (PMID: 18302966, Gunness P, Gidley MJ. (2010). Food & Function 1: 149-55).

11. binding of psyllium with taurocholate in the intestinal lumen, reducing serum cholsterol levels. (PSYTCHe)
   taurocholate + psyllium → psyllium-taurocholic acid complex  (extracellular space)
   Evidence: PMID 18302966
   Note: psyllium consists of two parts- arabinoxylan, which is a hemi-cellulose and beta-sitosterol. Psyllium binds bile acids and leads to enhanced excretion, there by the 7-alpha hydroxylase pathway is activated laeding to increased cholesterol catabolism for synthesis of more bile acids (regulates cholesterol metabolism). however the decreased serum cholesterol levels are brought about by many other cumulative effects (water unstirred action of dieatary fibres, glycemic role etc) (PMID: 18302966, Gunness P, Gidley MJ. (2010). Food & Function 1: 149-55).

12. binding of psyllium with taurodeoxycholate in the intestinal lumen, reducing serum cholsterol levels. (PSYTDECHe)
   taurodeoxycholate + psyllium → psyllium-taurodeoxycholic acid complex  (extracellular space)
   Evidence: PMID 18302966
   Note: psyllium consists of two parts- arabinoxylan, which is a hemi-cellulose and beta-sitosterol. Psyllium binds bile acids and leads to enhanced excretion, there by the 7-alpha hydroxylase pathway is activated laeding to increased cholesterol catabolism for synthesis of more bile acids (regulates cholesterol metabolism). however the decreased serum cholesterol levels are brought about by many other cumulative effects (water unstirred action of dieatary fibres, glycemic role etc) (PMID: 18302966, Gunness P, Gidley MJ. (2010). Food & Function 1: 149-55). Deoxycholic acid is a secondary bile salt for